APBB1
Type: protein
Organism: Homo sapiens
Identifier: O00213
Protein name: Amyloid beta precursor protein binding family B member 1

Curated causal relations that act on it:
ABL1 (Tyrosine-protein kinase ABL1) up-regulates APBB1 by phosphorylation at Tyr547 (VQKFQVYyLGNVPVA).
  Evidence (PMID 15031292; Homo sapiens): The c-abl tyrosine kinase phosphorylates the fe65 adaptor protein to stimulate fe65/amyloid precursor protein nuclear signaling. Here, we show that active c-abl stimulates app/fe65-mediated gene transcription and that this effect is mediated by phosphorylation of fe65 on tyrosine 547 within its second ptb domain.

GSK3B (Glycogen synthase kinase-3 beta) up-regulates the quantity of APBB1 by phosphorylation at Thr579 (SSSREQWtPSHVSVA).
  Evidence (PMID 28963516; Homo sapiens): In this regards, GSK3beta may promote amyloidogenic processing of APP by regulating the cellular level of monomeric FE65 for the formation of LRP1, FE65, and APP complex. In this study, we showed that FE65 is phosphorylated at T579 by GSK3beta.

SGK1 (Serine/threonine-protein kinase Sgk1) down-regulates the activity of APBB1 by phosphorylation at Ser610 (ECRVRFLsFLAVGRD).
  Evidence (PMID 26188042; Homo sapiens): In the present study, we demonstrated that phosphorylation of FE65 Ser 610 by SGK1 attenuates the interaction between FE65 and APP (XREF_FIG). In this regard, we demonstrated that phosphorylation of FE65 Ser 610 by SGK1 abolishes the effect of FE65 on APP processing and the amount of secreted Abeta is comparable to APP + Mock control (XREF_FIG).

ERK1/2 (protein family: MAPK3, MAPK1) acts, with unknown effect, on APBB1 by phosphorylation.
  Evidence (PMID 14697653; Homo sapiens; inferred from 70% family members): Thus, fe65 has at least two apparently disparate functions and may also be involved in the pathogenesis of alzheimer's disease. The mechanisms by which fe65 trafficking and metabolism are regulated to fulfil these different roles are unclear. Our findings reported here, which demonstrate that fe65 is a phosphoprotein that is targeted by erk1/2 and which identify four in vivo phosphorylation sites, provide one possible mechanism whereby functional diversity might be achieved.

Gbeta (protein family: GNB5, GNB3, GNB1, GNB2, GNB4) acts, with unknown effect, on APBB1 by phosphorylation.
  Evidence (PMID 14697653; Homo sapiens; inferred from 70% family members): Thus, fe65 has at least two apparently disparate functions and may also be involved in the pathogenesis of alzheimer's disease. The mechanisms by which fe65 trafficking and metabolism are regulated to fulfil these different roles are unclear. Our findings reported here, which demonstrate that fe65 is a phosphoprotein that is targeted by erk1/2 and which identify four in vivo phosphorylation sites, provide one possible mechanism whereby functional diversity might be achieved.

MAPK1 (Mitogen-activated protein kinase 1) acts, with unknown effect, on APBB1 by phosphorylation at Ser347 (TFPAQSLsPEPLPQE), Ser287 (WEPPGRAsPSQGSSP), Thr709 (PKRLGAHtP), Ser175 (EEEEDLSsPPGLPEP).
  Evidence (PMID 14697653; Homo sapiens): Thus, fe65 has at least two apparently disparate functions and may also be involved in the pathogenesis of alzheimer's disease. The mechanisms by which fe65 trafficking and metabolism are regulated to fulfil these different roles are unclear. Our findings reported here, which demonstrate that fe65 is a phosphoprotein that is targeted by erk1/2 and which identify four in vivo phosphorylation sites, provide one possible mechanism whereby functional diversity might be achieved.

MAPK3 (Mitogen-activated protein kinase 3) acts, with unknown effect, on APBB1 by phosphorylation at Ser287 (WEPPGRAsPSQGSSP), Ser347 (TFPAQSLsPEPLPQE), Ser175 (EEEEDLSsPPGLPEP), Thr709 (PKRLGAHtP).
  Evidence (PMID 14697653; Homo sapiens): Thus, fe65 has at least two apparently disparate functions and may also be involved in the pathogenesis of alzheimer's disease. The mechanisms by which fe65 trafficking and metabolism are regulated to fulfil these different roles are unclear. Our findings reported here, which demonstrate that fe65 is a phosphoprotein that is targeted by erk1/2 and which identify four in vivo phosphorylation sites, provide one possible mechanism whereby functional diversity might be achieved.